Glycine biosynthesis in Wolinella succinogenes (strain ATCC 29543 / DSM 1740 / CCUG 13145 / JCM 31913 / LMG 7466 / NCTC 11488 / FDC 602W) (Vibrio succinogenes)

Class: Amino-acid biosynthesis

Sub-pathway: glycine from L-serine
Step 1 of 1: Serine hydroxymethyltransferase, gene glyA (WS0085), UniProt Q7MAR0, EC 2.1.2.1
  (6R)-5,10-methylene-5,6,7,8-tetrahydrofolate + glycine + H2O = (6S)-5,6,7,8-tetrahydrofolate + L-serine [RHEA:15481]
  Cofactors: pyridoxal 5'-phosphate
  Location: Cytoplasm
  Function: Catalyzes the reversible interconversion of serine and glycine with tetrahydrofolate (THF) serving as the one-carbon carrier. This reaction serves as the major source of one-carbon groups required for the biosynthesis of purines, thymidylate, methionine, and other important biomolecules. Also exhibits THF-independent aldolase activity toward beta-hydroxyamino acids, producing glycine and aldehydes, via a retro-aldol mechanism.
  Evidence for the pathway: by sequence model
